Pathway: CTP biosynthesis via de novo pathway
Organism: Neisseria meningitidis serogroup C (strain 053442)

Class: Pyrimidine metabolism

Sub-pathway: CTP from UDP
Step 2 of 2: CTP synthase, gene pyrG (NMCC_1456), UniProt A9M0Y3, EC 6.3.4.2
  UTP + L-glutamine + ATP + H2O = CTP + L-glutamate + ADP + phosphate + 2 H(+) [RHEA:26426]
  L-glutamine + H2O = L-glutamate + NH4(+) [RHEA:15889]
  UTP + NH4(+) + ATP = CTP + ADP + phosphate + 2 H(+) [RHEA:16597]
  Regulation: Allosterically activated by GTP, when glutamine is the substrate; GTP has no effect on the reaction when ammonia is the substrate. The allosteric effector GTP functions by stabilizing the protein conformation that binds the tetrahedral intermediate(s) formed during glutamine hydrolysis. Inhibited by the product CTP, via allosteric rather than competitive inhibition.
  Function: Catalyzes the ATP-dependent amination of UTP to CTP with either L-glutamine or ammonia as the source of nitrogen. Regulates intracellular CTP levels through interactions with the four ribonucleotide triphosphates.
  Evidence for the pathway: by sequence model
